MS4A1: pathway-derived functional interactions
Reactome functional interaction network. Organism: Homo sapiens.

- MS4A1 is acted on by [expression control] BCL11A, EP300, MEF2C, NFKB1, PAX5, POU2F2.